Organism: Sulfurisphaera tokodaii (strain DSM 16993 / JCM 10545 / NBRC 100140 / 7) (Sulfolobus tokodaii)

Sub-pathway: dUMP from dCTP (dUTP route)
Step 1 of 2: dCTP deaminase, gene dcd (STK_02260), UniProt Q976G3, EC 3.5.4.13
  dCTP + H2O + H(+) = dUTP + NH4(+) [RHEA:22680]
  Evidence for the pathway: by sequence model

Pathway: dUMP biosynthesis (pyrimidine metabolism) in Sulfurisphaera tokodaii (strain DSM 16993 / JCM 10545 / NBRC 100140 / 7) (Sulfolobus tokodaii).
